fabH (Beta-ketoacyl-[acyl-carrier-protein] synthase III, P0A6R0), Escherichia coli K-12

Lipid metabolism enzyme curated in SwissLipids (SLP:000000852). Curated reactions: 2.

1. acetyl-CoA + malonyl-[ACP] + H+ => CO2 + CoA + 3-oxobutanoyl-[ACP] (RHEA:12081)
2. propionyl-CoA + H+ + malonyl-[ACP] => CO2 + 3-oxopentanoyl-[ACP] + CoA (RHEA:42245)